The Phospho-Glycerol/Phospho-Glycerate Transferase (PGT) Family (TC 9.B.261)

Transporter Classification Database family. Class 9: Incompletely Characterized Transport Systems; subclass 9.B: Putative transport proteins. 2 transport systems.

9.B.261.1.1  Phospho-glycerol transferase, MdoB of 688 aas and 5 N-terminal TMSs.
  Example: MdoB of Anaerosporobacter mobilis
  Protein: SHM71471.1 - Phosphoglycerol transferase MdoB - Anaerosporobacter mobilis DSM 15930 - 5 TMS

9.B.261.1.2  Phosphoglycerol transferase of 825 aas and 11 TMSs.
  Example: PGT of Streptococcus parauberis
  Protein: WP_103344802.1 - phosphoglycerol transferase - Streptococcus parauberis - 11 TMS